versicolorin B desaturase
Rhea reaction RHEA:35743

Enzyme classification: EC 1.14.19.n5, versicolorin B desaturase
Equation: versicolorin B + NADPH + O2 + H(+) = versicolorin A + NADP(+) + 2 H2O
Participants:
- versicolorin B [versicolorin B(1−)]: CHEBI:77951; formula C18H11O7, charge -1; SMILES O=C1c2cc([O-])cc(O)c2C(=O)c2c1cc1c(c2O)[C@@H]2CCO[C@@H]2O1
- NADPH [NADPH(4−)]: CHEBI:57783; formula C21H26N7O17P3, charge -4; SMILES NC(=O)C1=CN([C@@H]2O[C@H](COP(=O)([O-])OP(=O)([O-])OC[C@H]3O[C@@H](n4cnc5c(N)ncnc54)[C@H](OP(=O)([O-])[O-])[C@@H]3O)[C@@H](O)[C@H]2O)C=CC1
- O2 [dioxygen]: CHEBI:15379; formula O2, charge 0; SMILES O=O
- H(+) [hydron]: CHEBI:15378; formula H, charge 1; SMILES [H+]
- versicolorin A [versicolorin A(1−)]: CHEBI:77976; formula C18H9O7, charge -1; SMILES O=C1c2cc([O-])cc(O)c2C(=O)c2c1cc1c(c2O)[C@@H]2C=CO[C@@H]2O1
- NADP(+) [NADP(3−)]: CHEBI:58349; formula C21H25N7O17P3, charge -3; SMILES NC(=O)c1ccc[n+]([C@@H]2O[C@H](COP(=O)([O-])OP(=O)([O-])OC[C@H]3O[C@@H](n4cnc5c(N)ncnc54)[C@H](OP(=O)([O-])[O-])[C@@H]3O)[C@@H](O)[C@H]2O)c1
- 2 x H2O [water]: CHEBI:15377; formula H2O, charge 0; SMILES O
Reaction SMILES (left to right): [H][C@]12OCC[C@@]1([H])C1=C(O)/C3=C(/C=C/1O2)C(=O)C1=C(C3=O)C(O)=CC([O-])=C1.NC(=O)C1=CN([C@@H]2O[C@H](COP(=O)([O-])OP(=O)([O-])OC[C@H]3O[C@@H](N4C=NC5=C4N=CN=C5N)[C@H](OP(=O)([O-])[O-])[C@@H]3O)[C@@H](O)[C@H]2O)C=CC1.O=O.[H+]>>[H][C@]12OC=C[C@@]1([H])C1=C(O)/C3=C(/C=C/1O2)C(=O)C1=C(C3=O)C(O)=CC([O-])=C1.NC(=O)C1=CC=C[N+]([C@@H]2O[C@H](COP(=O)([O-])OP(=O)([O-])OC[C@H]3O[C@@H](N4C=NC5=C4N=CN=C5N)[C@H](OP(=O)([O-])[O-])[C@@H]3O)[C@@H](O)[C@H]2O)=C1.[H]O[H].[H]O[H]
Status: approved, chemically balanced.
Gene Ontology function: GO:0140398 versicolorin B desaturase activity
Cross-references: MetaCyc RXN-9495; KEGG R10479
Comment: Kimiko YABE, Yoshiji ANDO, Takashi HAMASAKI. Desaturase Activity in the Branching Step between Aflatoxins B1 and G1 and Aflatoxins B2 and G2. Agricultural and Biological Chemistry Vol. 55(1991) No. 7, 1907-1911

Enzymes curated in Swiss-Prot (3 proteins, 3 organisms):
- Aspergillus nidulans (strain FGSC A4 / ATCC 38163 / CBS 112.46 / NRRL 194 / M139) (Emericella nidulans): stcL, Versicolorin B desaturase stcL (Q00707; experimental; PMID:8999832)
- Aspergillus parasiticus (strain ATCC 56775 / NRRL 5862 / SRRC 143 / SU-1): aflL, Versicolorin B desaturase (Q9UW95; physiological direction left-to-right; experimental; PMID:8368837)
- Dothistroma septosporum (strain NZE10 / CBS 128990) (Red band needle blight fungus) (Mycosphaerella pini): verB, Versicolorin B desaturase (M2XHZ0; by similarity)

Literature: PMID:8368837
